AKAP13 (Homo sapiens): relations recorded in PhosphoSitePlus

AKAP13 has its phosphorylation controlled by PRKACA [PMID 15229649, 15324660, 15383279, 17081983, 20068231, 20363803 and 14 more].